A drug group

## Class
- Cardiovascular agent
- DG01466  Adrenergic receptor antagonist
- DG01465  alpha-Adrenergic receptor antagonist
- DG01457  alpha1-Adrenergic receptor antagonist
- DG01460  alpha2-Adrenergic receptor antagonist

This drug group is Phenoxybenzamine.
KEGG drug group DG00285

## Members
- D08358  Phenoxybenzamine (INN)
- D00507  Phenoxybenzamine hydrochloride (USP)  <US>

## Comment
- ATC code: C04AX02
